Pathway figure: Interaction network model
Paper: Reconstruction of pathway modification induced by nicotinamide using multi-omic network analyses in triple negative breast cancer. Ji Young Kim, et al. Sci Rep. 2017;7:3466. PMC5471278, F3
Possible Homo sapiens genes, matched automatically to the figure's text: CHEK1, TYMS, POLE, BRCA1, TRIO, PRKCA, RPA1, XIAP, RAD18, APC, PAWR, ECT2, DBF4, DTL, TOPBP1, CLSPN, DIDO1, ABR, LTBR, MCM6, TOP2A, RRM2, RRM1, CIB1, ARHGEF4, RASSF1, RAD51, SOD2, TNFRSF1A, NFIC, TRIP12, BCL3, AKT1, NFE2L2, OPA1, RBBP7, BLM, NDUFS3, BCL2, POLD1, RBMS1, VDAC2, CDC7, PARL, PLAUR, CHTF18, HSPA1A, BRCA2, NDUFA13, TXNDC12, WFS1, HYOU1, HERPUD1, ERN1, CLU, DIABLO, CDK6, CCNB1, FOXM1, RIF1, PRIM1, POLA2, BUB1, ERF, MBTPS2, SRC, DNAJC10, ERP44, USP22, PDIA3, RPL24, TMX4, NPAT, NHS, EIF4B, OS9, PAH

Caption: Overview of the interaction network model. The overall organization of the protein-protein interaction was visualized using Cytoscape 3.4.0. Colors of the border and inside nodes indicate the expression levels of quantified proteins and mRNAs, respectively. Gray edge line thickness defines the protein-protein interaction score identified in the STRING public database. Blue and pink boxes are clustered proteins, which are significantly enriched gene ontology biological process terms derived from the DAVID functional annotation classification tool with P-values < 0.05 classified as significant using a modified Fisher’s exact test.
